Curated chemical-gene interactions, Comparative Toxicogenomics Database
Organism: Gallus gallus

Interactions in context:
- the compound inhibits the reaction [[6-fluorotestosterone co-treated with Norgestrel] binds to and results in increased activity of AR protein] (PMID 33049310)
- the compound inhibits the reaction [Testosterone results in increased activity of AR protein] (PMID 26318274)
- the compound binds to and results in increased activity of ESR1 protein (PMID 33049310)

Compound: hydroxyflutamide (MeSH C014290)
